Sphingolipids (SLs) together with the responsible key genes involved in regulating the pathway
Dedifferentiation of Primary Hepatocytes is Accompanied with Reorganization of Lipid Metabolism Indicated by Altered Molecular Lipid and miRNA Profiles. Mostafa Kiamehr, et al. Int J Mol Sci. 2019 Jun;20(12):2910. PMC6627955, F4

(A) Demonstrates a simplified pathway of sphingolipids (SLs) together with the responsible key genes involved in regulating the pathway. (B) Demonstrates a simplified pathways of de-novo synthesis of fatty acids (FAs) as well as imported essential polyunsaturated FAs (PUFAs) together with responsible genes involved in regulating the pathway (the figure was adapted from Kiamehr et al. []).

Text mining of the figure suggests these Homo sapiens genes: PKLR, GCK, PCK1, FASN, SCD, CERK, FADS2, UGCG, FADS1, FAS
